Organism: Homo sapiens

Causal relations, from stimulus to outcome:
- TNF (Tumor necrosis factor) [extracellular] up-regulates AKT1 (indirect).
  Evidence (PMID 11287630; Homo sapiens): Tumor necrosis factor (tnf) inhibited insulin-promoted tyrosine phosphorylation of irs-1 and activated the akt/protein kinase b serine-threonine kinase, a downstream target for phosphatidylinositol 3-kinase
- TNF [extracellular] up-regulates the activity of TNFRSF1A [receptor] by binding.
  Evidence (PMID 14732063; Homo sapiens): Tumour necrosis factor (TNF) exerts two main effects: a beneficial one as an anti-infection, anti-tumour cytokine, and a detrimental one in the systemic inflammatory response syndrome (SIRS). Two receptors (TNF-R) mediate these effects. two distinct types of TNF-Rs have been identified and molecularly cloned: TNF-R55 (also referred to as TNFR1, p55 or CD120a) and TNF-R75 (also called TNFR2, p75 or CD120b)
  Evidence (PMID 23070005; Homo sapiens): For TNFR1, the cytokine TNFα binds to the receptor and triggers its trimerization, which leads to the assembly of the receptor complex and initiation of signaling.
  Evidence (PMID 11502070; Homo sapiens): Binding of tnf to the extracellular domain of tnfrsf1a leads to homotrimerization.
  Evidence (PMID 21133840; Homo sapiens): TNF alpha and IFN gamma exhibit a cross-talk at the level of TNFR1 to induce activation of macrophages
  Evidence (PMID 10634209; Homo sapiens): TNF-induced apoptosis is mediated primarily through the activation of type I receptors
  Evidence (PMID 17151142; Homo sapiens): TNF-α has two distinct plasma membrane receptors known as p55 and p75. These data indicate that myogenic activation of p38 requires TNF-alpha receptor-mediated signaling
- IGF1 (Insulin-like growth factor 1) [extracellular] up-regulates IGF1R [receptor] by binding.
  Evidence (PMID 19029956; Homo sapiens): At the cellular level, the ligands IGF1, IGF2 and insulin bind to various members of the insulin receptor (IR) - IGF1 receptor (IGF1R) family.
- IGF1 [extracellular] up-regulates the activity of IGF1R [receptor] by binding.
  Evidence (PMID 21798082; Homo sapiens): Binding of IGF1 to its receptor leads to activation of its intrinsic tyrosine kinase and autophosphorylation, thus generating docking sites for insulin receptor substrate (IRS), which is also phosphorylated by the IGF1 receptor.
- CDH15 (Cadherin-15) [receptor] up-regulates the activity of CDON [receptor] by binding.
  Evidence (PMID 12634428; Homo sapiens): Cdo binds promyogenic cadherins form complexes with n- and m-cadherin.
- RIPK1 (Receptor-interacting serine/threonine-protein kinase 1) up-regulates the activity of TAB2 by binding.
  Evidence (PMID 15327770; Homo sapiens, HEK-293 cell): TNF_ induced the polyubiquitination of RIP and the association of polyubiquitinated RIP with TAB2.
  Evidence (PMID 16603398; Homo sapiens, HEK-293 cell, JURKAT cell): Taken together, these results indicate that polyubiquitination of RIP1 mediates the independent re- cruitment of TAB2 and NEMO, which in turn recruits TAK1 and IKK, respectively, to TNF-R1.
- RIPK1 up-regulates the activity of MAP3K7 by binding.
  Evidence (PMID 21133840; Homo sapiens): RIP-1 recruitment of MEKK-3 and transforming growth factor-beta (TGFbeta)-activated kinase (TAK1) subsequently activates the IKK (inhibitor of κB kinase) complex
- IGF1R (Insulin-like growth factor 1 receptor) [receptor] up-regulates the activity of IGF1R [receptor] by phosphorylation at Tyr980 (YASVNPEyFSAADVY), Tyr1166 (DIYETDYyRKGGKGL), Tyr1346 (SFDERQPyAHMNGGR), Tyr1161 (FGMTRDIyETDYYRK).
  Evidence (PMID 7493944; in vitro): The insulin-like growth factor type I (IGF-I) receptor can become tyrosine phosphorylated and enzymatically activated either in response to ligand or because of the activity of the Src tyrosine kinase. We mapped the sites of IGF-I receptor autophosphorylation to peptides representing three different receptor domains: tyrosines 943 and 950 in the juxtamembrane region; tyrosines 1131, 1135, and 1136 within the kinase domain; and tyrosine 1316 in the carboxyl-terminal domain.
  Evidence (PMID 8940173; in vitro): The insulin-like growth factor type I (IGF-I) receptor can become tyrosine phosphorylated and enzymatically activated either in response to ligand or because of the activity of the Src tyrosine kinaseWe mapped the sites of IGF-I receptor autophosphorylation to peptides representing three different receptor domains: tyrosines 943 and 950 in the juxtamembrane region; tyrosines 1131, 1135, and 1136 within the kinase domain; and tyrosine 1316 in the carboxyl-terminal domain.
  Evidence (PMID 7493944; Homo sapiens): Insulin and insulin-like growth factor (igf-i) receptors are heterotetrameric proteins consisting of two alpha-and two beta-subunits and members of the transmembrane tyrosine kinase receptors. Specific ligand binding to the receptor triggers a cascade of intracellular events, which begins with autophosphorylation of several tyrosine residues of the beta-subunit of the receptor.
- IGF1R [receptor] up-regulates IGF1R [receptor] by phosphorylation at Tyr1165 (RDIYETDyYRKGGKG), Tyr973 (RLGNGVLyASVNPEY).
  Evidence (PMID 7493944; Homo sapiens): Insulin and insulin-like growth factor (IGF-I) receptors are heterotetrameric proteins consisting of two alpha-and two beta-subunits and members of the transmembrane tyrosine kinase receptors. Specific ligand binding to the receptor triggers a cascade of intracellular events, which begins with autophosphorylation of several tyrosine residues of the beta-subunit of the receptor.
  Evidence (PMID 7493944; in vitro): The insulin-like growth factor type I (IGF-I) receptor can become tyrosine phosphorylated and enzymatically activated either in response to ligand or because of the activity of the Src tyrosine kinase. We mapped the sites of IGF-I receptor autophosphorylation to peptides representing three different receptor domains: tyrosines 943 and 950 in the juxtamembrane region; tyrosines 1131, 1135, and 1136 within the kinase domain; and tyrosine 1316 in the carboxyl-terminal domain.
- IGF1R [receptor] up-regulates the activity of AKT1 (indirect).
  Evidence (PMID 11715022; Mus musculus): We show that IGF-1 unexpectedly acts via Akt to antagonize calcineurin signalling during myotube hypertrophy.
- TNFRSF1A (Tumor necrosis factor receptor superfamily member 1A) [receptor] up-regulates MAPK14 (indirect).
  Evidence (PMID 17151142; Mus musculus, C2C12 cell): These results indicate that TNF-alpha regulates myogenesis and muscle regeneration as a key activator of p38.
  Evidence (PMID 11672426; Homo sapiens, HeLa cell): Conversely, only activation of the TNFR1 could stimulate mitogen-activated protein kinase (MAPK) or p38 MAPK activities in a time-dependent manner.
- TNFRSF1A [receptor] up-regulates the activity of MAPK14 (indirect).
  Evidence (PMID 17151142): [...] TNF-alpha is critical for p38 activation during the early stages of myoblast differentiation
  Evidence (PMID 20887952): These results indicate that TNF-a-activated p38 pathway negatively controls the expansion of PAX7-positive SCs
- CDON (Cell adhesion molecule-related/down-regulated by oncogenes) [receptor] acts, with unknown effect, on MAP3K7 by binding; acting in CDON/SPAG9.
  Evidence (PMID 22337877; Mus musculus): Cdo and jlp interacted with ask1 or tak1 in 293t cells and c2c12 myoblasts
- CDON [receptor] acts, with unknown effect, on MAP3K5 by binding; acting in CDON/SPAG9.
  Evidence (PMID 22337877; Mus musculus, C2C12 cell, myoblast, HEK-293T cell): Cdo and jlp interacted with ask1 or tak1 in 293t cells and c2c12 myoblasts
- CDON [receptor] up-regulates the activity of SPAG9 by binding.
  Evidence (PMID 17074887; Homo sapiens, myoblast): In this study, we report that the cdo intracellular region interacts with jlp, a scaffold protein for the p38alpha/beta mapk pathway.
  Evidence (PMID 18678706; Homo sapiens, myoblast; p38 together with Bnip-2 and CDC42 to activate p38alfa/beta activity): During myoblast differentiation, the promyogenic cell surface receptor cdo binds to the p38alpha/beta pathway scaffold protein jlp and, via jlp, p38alpha/beta itself.
- CDON [receptor] up-regulates the activity of BNIP2 by binding.
  Evidence (PMID 18678706; Homo sapiens): Bnip-2 and jlp are brought together through mutual interaction with cdo. the cdo-bnip-2 interaction stimulates cdc42 activity, which in turn promotes p38alpha/beta activity and cell differentiation.
- CDON [receptor] up-regulates the activity of ABL1 by binding.
  Evidence (PMID 19470755; Homo sapiens, myoblast): Abl binds a proline-rich motif in cdo via its sh3 domain, and these regions of abl and cdo are required for their promyogenic effects. Cdo is important for full abl kinase activity
- MAP3K7 (Mitogen-activated protein kinase kinase kinase 7) up-regulates the activity of MAP3K7 by phosphorylation at Thr187 (CDIQTHMtNNKGSAA), Ser192 (HMTNNKGsAAWMAPE), Thr178 (LKICDFGtACDIQTH), Thr184 (GTACDIQtHMTNNKG).
  Evidence (PMID 20538596; in vitro): Analyses of phosphorylation site mutants of the activation segment indicate that autophosphorylation of Ser-192 precedes TAB1 phosphorylation and is followed by sequential phosphorylation of Thr-178, Thr-187, and finally Thr-184. Finally, we present a model for the chronological order of events governing TAB1-induced TAK1 autoactivation.
  Evidence (PMID 10702308; Homo sapiens): A mutant of TAK1 that lacks kinase activity is not phosphorylated either following IL-1 treatment or when coexpressed with TAB1, indicating that TAK1 phosphorylation is due to autophosphorylation. Furthermore, mutation to alanine of a conserved serine residue (Ser-192) in the activation loop between kinase domains VII and VIII abolishes both phosphorylation and activation of TAK1. These results suggest that IL-1 and ectopic expression of TAB1 both activate TAK1 via autophosphorylation of Ser-192.
- MAP3K7 up-regulates the activity of MAP2K4 by phosphorylation.
  Evidence (PMID 9278437; Homo sapiens): Mitogen-activated protein kinase kinase 4 (mkk4)/stress-activated protein kinase/extracellular signal-regulated kinase (sek1), a dual-specificity kinase that phosphorylates and activates jnk, synergized with tak1 in activating jnk.Taken together, these results identify TAK1 as a regulator in the HPK1 --> TAK1 --> MKK4/SEK1 --> JNK kinase cascade and indicate the involvement of JNK in the TGF-beta signaling pathway.
- MAP3K7 up-regulates the activity of MAP2K3 by phosphorylation.
  Evidence (PMID 21902831; Homo sapiens, myoblast): TAK1 can phosphorylate and activate MAP kinase kinase 3/6 (MKK3/6), and numerous studies have demonstrated a requirement for MKK3/6 activity in the initiation of myoblast differentiation, again in a p38-dependent manner.
  Evidence (PMID 17299140; Mus musculus): Taken together, our data indicate that TAK1 and TAB1 play a pivotal role as upstream signal transducers activating the MKK3-p38 MAPK signaling cascade that leads to the induction of type I collagen expression by TGF-beta(1). In addition, our findings also suggest that TAK1 has a novel function in regulation of the steady-state protein levels of MKK3 and p38 MAPK.
- MAP3K7 up-regulates the activity of MAP2K6 by phosphorylation.
  Evidence (PMID 11460167; Homo sapiens): The activity of tak1 to phosphorylate mkk6, which activates the jnk-p38 kinase pathway, is directly regulated by k63-linked polyubiquitination
  Evidence (PMID 21902831; Homo sapiens): Tak1 can phosphorylate and activate map kinase kinase 3/6 (mkk3/6), and numerous studies have demonstrated a requirement for mkk3/6 activity in the initiation of myoblast differentiation, again in a p38-dependent manner.
- AKT1 (RAC-alpha serine/threonine-protein kinase) down-regulates MAP2K4 by phosphorylation at Ser80 (IERLRTHsIESSGKL).
  Evidence (PMID 11707464; Homo sapiens, HEK-293 cell): Akt phosphorylated sek1 on serine 78.
- AKT1 up-regulates P300/PCAF (complex) by phosphorylation.
  Evidence (PMID 17964260; Homo sapiens, muscle): Akt1 and 2 promote the association of myod with p300 and pcaf acetyltransferases, via direct phosphorylation of p300.
- AKT1 down-regulates the activity of EZH2 [nuclear factor] by phosphorylation at Ser21 (CWRKRVKsEYMRLRQ).
  Evidence (PMID 16224021; Homo sapiens): Enhancer of zeste homolog 2 (ezh2) is a methyltransferase that plays an important role in many biological processes through its ability to trimethylate lysine 27 in histone h3. Here, we show that akt phosphorylates ezh2 at serine 21 and suppresses its methyltransferase activity by impeding ezh2 binding to histone h3
- AKT1 down-regulates the activity of KHSRP by phosphorylation at Ser193 (GLPERSVsLTGAPES).
  Evidence (PMID 17177604; Homo sapiens): Beta-catenin transcript can be stabilized by either wnt or pi3k-akt signaling activation. Akt phosphorylates ksrp at a unique serine residue akt phosphorylates the mrna decay-promoting factor ksrp at a unique serine residue, induces its association with the multifunctional protein 14-3-3, and prevents ksrp interaction with the exoribonucleolytic complex exosome.
- AKT1 down-regulates the activity of MAP3K5 by phosphorylation at Ser83 (ATRGRGSsVGGGSRR).
  Evidence (PMID 11154276; Homo sapiens, HEK-293 cell): Akt phosphorylates and negatively regulates apoptosis signal-regulating kinase 1 akt decreased ask1 kinase activity stimulated by both oxidative stress and overexpression in 293 cells by phosphorylating a consensus akt site at serine 83 of ask1.
- TAB2 (TGF-beta-activated kinase 1 and MAP3K7-binding protein 2) up-regulates the activity of MAP3K7 by binding.
  Evidence (PMID 14633987; Homo sapiens): These results suggest that TAB2 and TAB3 function redundantly as mediators of TAK1 activation in IL-1 and TNF signal transduction.
  Evidence (PMID 14670075; Homo sapiens): Our results indicate that two distinct TAK1 complexes are present in cells. One comprises TAK1 complexed with TAB1 and TAB2, and the other TAK1 complexed with TAB1 and TAB3. Both complexes are activated in response to tumour necrosis factor-alpha or interleukin-1 in human epithelial KB cells or bacterial lipopolysaccharide in RAW264.7 macrophages
  Evidence (PMID 8638164; Homo sapiens): The yeast two-hybrid system has now revealed two human proteins, termed tab1 and tab2 (for tak1 binding protein), that interact with tak1. Overproduction of tab1 enhanced activity of the plasminogen activator inhibitor 1 gene promoter, which is regulated by tgf-beta, and increased the kinase activity of tak1. . These results define tab2 as an adaptor linking tak1 and traf6 and as a mediator of tak1 activation in the il-1 signaling pathway . taken together, these results indicate that polyubiquitination of rip1 mediates the independent recruitment of tab2 and nemo, which in turn recruits tak1 and ikk, respectively, to tnf-r1.
- SPAG9 (C-Jun-amino-terminal kinase-interacting protein 4) acts, with unknown effect, on MAP3K7 by binding; acting in CDON/SPAG9.
  Evidence (PMID 22337877; Mus musculus, C2C12 cell, myoblast, HEK-293T cell): Cdo and jlp interacted with ask1 or tak1 in 293t cells and c2c12 myoblasts
- SPAG9 acts, with unknown effect, on MAP3K5 by binding; acting in CDON/SPAG9.
  Evidence (PMID 22337877; Mus musculus, C2C12 cell, myoblast, HEK-293T cell): Cdo and jlp interacted with ask1 or tak1 in 293t cells and c2c12 myoblasts
- SPAG9 acts, with unknown effect, on ABL1 by binding; acting in CDON/SPAG9.
  Evidence (PMID 19470755; Homo sapiens, myoblast): We report that abl associates with both cdo and jlp during myoblast differentiation
- SPAG9 up-regulates the activity of MAPK14 by binding.
  Evidence (PMID 17074887; Homo sapiens, myoblast; Activation of p38alpha/beta MAPK in myogenesis via binding of the scaffold protein JLP): Cdo, jlp, and p38alpha/beta form complexes in differentiating myoblasts, and cdo and jlp cooperate to enhance levels of active p38alpha/beta in transfectants.
- ABL1 (Tyrosine-protein kinase ABL1) up-regulates the activity of ABL1 by phosphorylation at Tyr393 (RLMTGDTyTAHAGAK), Tyr393 (FGLSRLMtGDTYTAH).
  Evidence (PMID 11781820; Homo sapiens): Phosphorylation of tyr412 can occur autocatalytically by a trans-mechanism and cause activation of otherwise inactive c-abl, suggesting a positive feedback loop on c-abl activity.
  Evidence (PMID 8441409; Homo sapiens, leukemia cell): Sh1 domain autophosphorylation of p210 bcr/abl is required for transformation but not growth factor independence.
  Evidence (PMID 10964922; Homo sapiens): We demonstrate here that autophosphorylation of ABL1 is intermolecular and stimulates Abl catalytic activity.
- ABL1 down-regulates the activity of MYOD1 [nuclear factor] by phosphorylation at Tyr30 (FATTDDFyDDPCFDSP).
  Evidence (PMID 12415271; Homo sapiens, HEK-293 cell): We have found that c-Abl can phosphorylate MyoD at a conserved N-terminal tyrosine (Tyr30) that is located within the transactivation domain. Mutation of Tyr30 to Phe does not interfere with the function of MyoD, but theTyr30Phe mutant becomes resistant to the inhibitory effect of DNA damage.
- MAP2K4 (Dual specificity mitogen-activated protein kinase kinase 4) up-regulates the activity of MAP2K4 by phosphorylation at Thr261 (LVDSIAKtRDAGCRP), Ser257 (ISGQLVDsIAKTRDA).
  Evidence (PMID 9162092; in vitro): Ser221 and, to a lesser extent, Thr225 in MKK4 as necessary sites for basal and MEKK-induced autophosphorylation and activation of MKK4.
- MAP2K4 up-regulates the activity of MAPK14 by phosphorylation at Thr180 (RHTDDEMtGYVATRW).
  Evidence (PMID 7535770; Homo sapiens): Recently, two MAP kinase kinases (MKK3 and MKK4) that activate p38 MAP kinase have been identified. The mechanism of p38 activation is mediated by dual phosphorylation on Thr-180 and Tyr-182
  Evidence (PMID 7839144; Homo sapiens): Two human MAP kinase kinases (MKK3 and MKK4) were cloned that phosphorylate and activate p38 MAP kinase.
- MAP2K3 (Dual specificity mitogen-activated protein kinase kinase 3) up-regulates the activity of MAPK14 by phosphorylation at Tyr182 (TDDEMTGyVATRWYR), Thr180 (RHTDDEMtGYVATRW).
  Evidence (PMID 8622669; Homo sapiens): Mkk3 is a protein kinase that phosphorylates and activates p38 map kinase but does not phosphorylate the related jnk or erk map kinases.
  Evidence (PMID 7839144; Chlorocebus aethiops): Two human MAP kinase kinases (MKK3 and MKK4) were cloned that phosphorylate and activate p38 MAP kinase.
  Evidence (PMID 8622669; Homo sapiens): Mkk3 is a protein kinase that phosphorylates and activates p38 map kinase but does not phosphorylate the related jnk or erk map kinases. MKK3 is therefore a specific activator of p38 MAP kinase that is independent of the JNK and ERK signaling pathways.
  Evidence (PMID 7535770; Homo sapiens, neutrophil, macrophage, monocyte): Recently, two map kinase kinases (mkk3 and mkk4) that activate p38 map kinase have been identified. the mechanism of p38 activation is mediated by dual phosphorylation on thr-180 and tyr-182.
- MAP2K6 (Dual specificity mitogen-activated protein kinase kinase 6) up-regulates the activity of MAPK14 by phosphorylation at Tyr182 (TDDEMTGyVATRWYR), Thr180 (RHTDDEMtGYVATRW).
  Evidence (PMID 8622669; Chlorocebus aethiops): These data indicate that mkk6 phosphorylates p38 map kinase on thr-180 and tyr-182, the sites of phosphorylation that activate p38 map kinase
  Evidence (PMID 8974401; Homo sapiens, COS-7 cell): A MAP kinase kinase kinase (MAPKKK), termed ASK1, was identified that activated two different subgroups of MAP kinase kinases (MAPKK), SEK1 (or MKK4) and MKK3/MAPKK6 (or MKK6), which in turn activated stress-activated protein kinase (SAPK, also known as JNK; c-Jun amino-terminal kinase) and p38 subgroups of MAP kinases, respectively.
  Evidence (PMID 10480932; Homo sapiens): We have found that p38 mitogen-activated protein kinase, and its direct activator MKK6 are rapidly activated in response to TGF-beta.
  Evidence (PMID 20551513; Homo sapiens): Expression of a constitutively active mutant of MKK6 (MKK6-glu) (39), but not a kinase-inactive mutant of MKK6 (MKK6-K82A) (39), strongly promoted human MSC differentiation to osteoblasts as shown by increased ALP activity and extracellular matrix mineralization (Figure 4E). Furthermore, MKK6-glu–expressing osteoblasts were treated with inhibitors of p38, JNK, and MEK (Figure 4F). Only treatment with the p38 inhibitor SB203580 blocked the effects of MKK6-glu.
- MAP2K6 up-regulates the activity of MAP2K6 by phosphorylation.
  Evidence (PMID 10347227; Homo sapiens, HEK-293 cell): However, the autocatalytic activities of both mkk6 and mkk7 were enhanced by their coexpression with either mekk3 or mekk2.
- BNIP2 (BCL2/adenovirus E1B 19 kDa protein-interacting protein 2) up-regulates the activity of CDC42 by binding.
  Evidence (PMID 18678706; Homo sapiens, myoblast): Cdo-bnip-2-cdc42 complex stimulates cdc42 activation which in turn promotes p38 alpha/beta activity and cell differentiation.
- MAPK14 (Mitogen-activated protein kinase 14) down-regulates the activity of KHSRP by phosphorylation at Thr692 (QAAYYGQtPGPGGPQ).
  Evidence (PMID 16364914; Mus musculus, C2C12 cell): KSRP, an important factor for AU-rich element (ARE)-directed mRNA decay, undergoes p38-dependent phosphorylation during muscle differentiation. KSRP phosphorylated by p38 displays compromised binding to ARE-containing transcripts and fails to promote their rapid decay, although it retains the ability to interact with the mRNA degradation machinery
- MAPK14 destabilizes EZH2 [nuclear factor] by phosphorylation at Thr367 (NNSSRPStPTINVLE).
  Evidence (PMID 28067271; Mus musculus, C2C12 cell): Here, we show that p38α kinase promotes EZH2 degradation in differentiating muscle cells through phosphorylation of threonine 372
- MAPK14 up-regulates the activity of EZH2 [nuclear factor] by phosphorylation; target in SUZ12/EZH2.
  Evidence (PMID 21902831; Homo sapiens): P38 can phosphorylate the histone-lysine n-methyltransferase ezh2, the catalytic subunit of the polycomb repressive complex 2 (prc2), with phosphorylation of ezh2 necessary for prc2s association with the transcriptional repressor yy1 and subsequent chromatin remodelling.
- MAPK14 up-regulates the activity of AKT2 by phosphorylation at Ser474 (RTHFPQFsYSASIRE) (indirect).
  Evidence (PMID 12181443; Homo sapiens): We show [] that the kinase activity and s473 phosphorylation of akt induced by lpa and s1p requires both mitogen-activated protein (map) kinase kinase (mek) and p38 map kinase. [] among different stimuli tested, platelet-derived growth factor stimulates s473 phosphorylation of akt in a mek- and p38-dependent manner. However, epidermal growth factor, thrombin, and endothelin-1?stimulated Akt s473 phosphorylation require p38 but not mek.
- MAPK14 up-regulates the activity of MEF2D [nuclear factor] by phosphorylation.
  Evidence (PMID 18026121; Homo sapiens, muscle): Targeting of ash2l to specific genes is mediated by the transcriptional regulator mef2d. Furthermore, this interaction is modulated during differentiation through activation of the p38 mapk signaling pathway via phosphorylation of mef2d.
  Evidence (PMID 21902831; Homo sapiens): Through phosphorylation of mef2d, p38 recruits an ash2l-containing complex to myogenic loci during differentiation, which results in the marking of these genes for expression.
- MAPK14 up-regulates the activity of MEF2C [nuclear factor] by phosphorylation at Thr300 (TPVVSVAtPTLPGQG), Thr293 (QSAQSLAtPVVSVAT), Ser387 (LSLPSTQsLNIKSEP).
  Evidence (PMID 21902831; Homo sapiens): As a permissive environment is created at these loci, p38 further stimulates gene expression through the phosphorylation of additional myogenic transcription factors, including mef2c and e47.
  Evidence (PMID 9858528; Homo sapiens; The effect has been demonstrated using Q06413-3): Our studies showed that p38 specifically phosphorylates serine 387 and threonines 293 and 300 within the mef2c transactivation domain
  Evidence (PMID 9069290; Homo sapiens; The effect has been demonstrated using Q06413-3): We found that in monocytic cells, lps increases the transactivation activity of mef2c through p38-catalysed phosphorylation.
- MAPK14 acts, with unknown effect, on MEF2A [nuclear factor] by phosphorylation at Ser408 (SIKSEPIsPPRDRMT), Ser453 (PRQEMGRsPVDSLSS).
  Evidence (PMID 12586839; Homo sapiens, neuron, muscle): A p38 mapk-induced phosphopeptide with no mapk consensus the phosphorylation site is identified as ser-408
  Evidence (PMID 12586839; Homo sapiens, neuron, muscle): Thr-312 and thr-319 are known phosphorylation sites important for the increased transcriptional activation of mef2a by p38 mapk. Ser-453 and ser-479 are phosphorylated in vitro but were not important functionally
- MAPK14 up-regulates the activity of SMARCD3 by phosphorylation.
  Evidence (PMID 21902831; Homo sapiens): P38 phosphorylates the baf60 subunit of the swi-snf chromatin remodelling complex, and p38 recruits this complex to differentiation-specific loci.
- MAPK14 down-regulates the activity of AKT2 (indirect).
  Evidence (PMID 20626350; Homo sapiens): On the other hand, p38 alfa may negatively modulate akt activity, indipendently of pi3k by regulating the interaction between caveolin 1 and pp2a through a mechanism dependent on cell attachment.
- MAPK14 up-regulates the activity of MEF2A [nuclear factor] by phosphorylation at Thr312 (QATQPLAtPVVSVTT).
  Evidence (PMID 9858528; Homo sapiens): We show that mef2a, but not mef2b or mef2d, is a substrate for p38. Threonines 312 and 319 are the key regulatory phosphorylation sites by p38 in mef2a. Phosphorylation at these sites enhances transcriptional activity of mef2a
- MAPK14 up-regulates the activity of ADAM17 [receptor] by phosphorylation at Thr735 (KPFPAPQtPGRLQPA).
  Evidence (PMID 20188673; Cricetulus griseus, CHO cell): We show that p38 MAP kinase, which is activated in response to inflammatory or stress signals, directly activates TACE, a membrane-associated metalloprotease that is also known as ADAM17 and effects shedding in response to growth factors and Erk MAP kinase activation. p38alpha MAP kinase interacts with the cytoplasmic domain of TACE and phosphorylates it on Thr(735), which is required for TACE-mediated ectodomain shedding
- MAPK14 up-regulates the activity of TCF3 [nuclear factor] by phosphorylation at Ser139 (LNSPGPLsPSGMKGT).
  Evidence (PMID 15719023; Homo sapiens, muscle): Here we show that p38 mapk, whose activity is essential for myogenesis, regulates myod/e47 heterodimerization. Phosphorylation of e47 at ser140 by p38 induces myod/e47 association and activation of muscle-specific transcription
- MAPK14 up-regulates MEF2A [nuclear factor] by phosphorylation at Thr319 (TPVVSVTtPSLPPQG).
  Evidence (PMID 9858528; Homo sapiens): We show that mef2a, but not mef2b or mef2d, is a substrate for p38. Threonines 312 and 319 are the key regulatory phosphorylation sites by p38 in mef2a. Phosphorylation at these sites enhances transcriptional activity of mef2a
- MAP3K5 (Mitogen-activated protein kinase kinase kinase 5) up-regulates the activity of MAP2K4 by phosphorylation at Thr261 (LVDSIAKtRDAGCRP).
  Evidence (PMID 8974401; Homo sapiens, COS-7 cell): A MAP kinase kinase kinase (MAPKKK), termed ASK1, was identified that activated two different subgroups of MAP kinase kinases (MAPKK), SEK1 (or MKK4) and MKK3/MAPKK6 (or MKK6), which in turn activated stress-activated protein kinase (SAPK, also known as JNK; c-Jun amino-terminal kinase) and p38 subgroups of MAP kinases, respectively.
  Evidence (PMID 8974401; Homo sapiens): A map kinase kinase kinase (mapkkk), termed ask1, was identified that activated two different subs of map kinase kinases (mapkk), sek1 (or mkk4) and mkk3/mapkk6 (or mkk6), which in turn activated stress-activated protein kinase (sapk, also known as jnk;c-jun amino-terminal kinase)
- MAP3K5 up-regulates the activity of MAP2K3 by phosphorylation at Ser218 (ISGYLVDsVAKTMDA).
  Evidence (PMID 8974401; Chlorocebus aethiops, COS cell): ASK1 activated SEK1 and MKK3 up to 7.0- and 11.8-fold, respectively
  Evidence (PMID 19920149; Homo sapiens): Ask1 is a member of a mapkkk family and functions as an upstream kinase engaged in c-jun nh2-terminal kinase (jnk)/p38 signaling via the phosphorylation and activation of mapkks, such as mkk3, -4, -6, and -7
- MAP3K5 up-regulates the activity of MAP3K5 by phosphorylation at Thr813 (GDNVLINtYSGVLKI), Thr838 (GINPCTEtFTGTLQY), Thr842 (CTETFTGtLQYMAPE).
  Evidence (PMID 17937911; Homo sapiens): Reporter gene assays showed that all three identified in vitro autophosphorylation sites (thr813, thr838, thr842) regulate ask1 signalingmutation of thr838 drastically reduced reporter gene activity when compared to unstimulated control levels. Interestingly, mutation of the other two sites also provided a significant reduction in ask1 function (figure 6a), suggesting that autophosphorylation at the residues thr842 and thr813 regulates ask1 signaling.
- MAP3K5 up-regulates the activity of MAP2K6 by phosphorylation.
  Evidence (PMID 8974401; Homo sapiens, COS-7 cell): A MAP kinase kinase kinase (MAPKKK), termed ASK1, was identified that activated two different subgroups of MAP kinase kinases (MAPKK), SEK1 (or MKK4) and MKK3/MAPKK6 (or MKK6), which in turn activated stress-activated protein kinase (SAPK, also known as JNK; c-Jun amino-terminal kinase) and p38 subgroups of MAP kinases, respectively.
- EZH2 (Histone-lysine N-methyltransferase EZH2) [nuclear factor] down-regulates the activity of Skeletal_muscle_differentiation (phenotype) (indirect).
  Evidence (PMID 15520282; Mus musculus): We report that Ezh2 expression was developmentally regulated in the myotome compartment of mouse somites and that its down-regulation coincided with activation of muscle gene expression and differentiation of satellite-cell-derived myoblasts
- ADAM17 (Disintegrin and metalloproteinase domain-containing protein 17) [receptor] up-regulates the quantity of TNF [extracellular] by cleavage.
  Evidence (PMID 9034190; Homo sapiens, T-lymphocyte): We have now purified and cloned a metalloproteinase that specifically cleaves precursor TNF-alpha. [...]This enzyme (called the tnf-alpha-converting enzyme, or tace) is a new member of the family of mammalian adamalysins (or adams), for which no physiological catalytic function has previously been identified.
- AKT2 (RAC-beta serine/threonine-protein kinase) down-regulates the activity of MAP3K5 by phosphorylation at Ser83 (ATRGRGSsVGGGSRR).
  Evidence (PMID 12697749; Homo sapiens, breast cancer cell): Akt2 interacts with and phosphorylates ask1 at ser-83 resulting in inhibition of its kinase activity
- AKT2 up-regulates P300/PCAF (complex) by phosphorylation.
  Evidence (PMID 17964260; Homo sapiens, muscle): Akt1 and 2 promote the association of myod with p300 and pcaf acetyltransferases, via direct phosphorylation of p300.
- AKT2 down-regulates the activity of MAPK14 (indirect).
  Evidence (PMID 12697749; Homo sapiens, breast cancer cell): Our data indicate that akt2 inhibits cisplatin-induced jnk/p38 and bax activation through phosphorylation of ask1
- AKT2 down-regulates KHSRP by phosphorylation at Ser193 (GLPERSVsLTGAPES).
  Evidence (PMID 17177604; Rattus norvegicus): AKT phosphorylates the mRNA decay-promoting factor KSRP at a unique serine residue, induces its association with the multifunctional protein 14-3-3, and prevents KSRP interaction with the exoribonucleolytic complex exosome. This impairs KSRP's ability to promote rapid mRNA decay.
- CDC42 (Cell division control protein 42 homolog) up-regulates the activity of MAPK14 (indirect).
  Evidence (PMID 21902831; Homo sapiens): Precisely how this complex results in p38 activation is not known, but complex recruitment of the gtpase cdc42 is required for p38 phosphorylation.
- SMARCD3 (SWI/SNF-related matrix-associated actin-dependent regulator of chromatin subfamily D member 3) up-regulates the activity of MYOD1 [nuclear factor] by binding.
  Evidence (PMID 22068056; in vitro): We show that the muscle determination factor MyoD and the SWI/SNF subunit BAF60c interact on the regulatory elements of MyoD-target genes in myoblasts, prior to activation of transcription. BAF60c facilitates MyoD binding to target genes and marks the chromatin for signal-dependent recruitment of the SWI/SNF core to muscle genes.
- SMARCD3 increases the expression of MYOG [nuclear factor] by transcriptional regulation (indirect).
  Evidence (PMID 15870273; Homo sapiens): We observed that the homeodomain factor pbx1, which cooperates with myod to stimulate myogenin expression, is constitutively bound to the myogenin promoter in a swi/snf-independent manner, suggesting a two-step mechanism in which myod initially interacts indirectly with the myogenin promoter and attracts chromatin-remodeling enzymes, which then facilitate direct binding by MyoD and other regulatory proteins.
- MYOD1 (Myoblast determination protein 1) [nuclear factor] up-regulates SMARCD3 by binding.
  Evidence (PMID 15870273; Homo sapiens): This suggests a novel mechanism by which myod interacts with the promoter indirectly via pbx-1 and recruits chromatin-remodeling enzymes, which then facilitate the binding of myod and other regulators. Demonstration of physical interactions between brg1 and myod and brg1 and pbx support this conclusion
- MYOD1 [nuclear factor] up-regulates Skeletal_muscle_differentiation (phenotype) (indirect).
  Evidence (PMID 8288123; Homo sapiens): The myogenic regulators myod, myogenin, myf5, and mrf4 share -80% amino acid identity within a basic helix-loop-helix (bHLH) motif that mediates dimerization and dna binding. [...] myogenic bHLH proteins form heterodimers with ubiquitous bHLH proteins, known as e proteins, and activate the transcription of muscle-specific genes by binding to the e-box consensus sequence (canntg) in muscle gene promoters and enhancers.
- MYOD1 [nuclear factor] increases the expression of MYOG [nuclear factor] by transcriptional regulation.
  Evidence (PMID 12694204; skeletal muscle): We conclude that MyoD is the major MRF that binds to the E-box from the myogenin promoter during differentiation.
  Evidence (PMID 15870273; Homo sapiens, muscle): We observed that the homeodomain factor pbx1, which cooperates with myod to stimulate myogenin expression, is constitutively bound to the myogenin promoter in a swi/snf-independent manner, suggesting a two-step mechanism in which myod initially interacts indirectly with the myogenin promoter and attracts chromatin-remodeling enzymes, which then facilitate direct binding by myod and other regulatory proteins.
  Evidence (PMID 15870273; skeletal muscle): We suggest that the interaction between MyoD and Pbx is necessary to initially target MyoD to the myogenin promoter
  Evidence (PMID 18676376; Homo sapiens): provide a novel transcriptional paradigm for the first steps of myogenesis, where a calcineurin/NFATc3 pathway regulates myogenin induction in cooperation with MyoD during myogenesis.
- TCF3 (Transcription factor E2-alpha) [nuclear factor] up-regulates the activity of MYOD1 [nuclear factor] by binding.
  Evidence (PMID 1649701; Homo sapiens, muscle; E12/E47-like proteins interact in vivo with the myogenic HLH proteins MyoD and myogenin): In addition we demonstrate that myod, in conjunction with e12/e47-like proteins, is functioning as a regulatory nodal point for activation of several other downstream muscle regulators.
- MEF2A (Myocyte-specific enhancer factor 2A) [nuclear factor] up-regulates the activity of MYOD1 [nuclear factor] by binding.
  Evidence (PMID 9418854; Homo sapiens, muscle, skeletal muscle): Myod-e protein heterodimers interact with mef2 proteins to synergistically activate myogenesis.
- MEF2C (Myocyte-specific enhancer factor 2C) [nuclear factor] up-regulates Skeletal_muscle_differentiation (phenotype) (indirect).
  Evidence (PMID 10082551; Homo sapiens, muscle, skeletal muscle): During embryogenesis, the MEF2 genes are expressed throughout developing skeletal and cardiac muscle lineages, as well as in the nervous system (19, 42, 65, 68).MEF2C is the first member of the family to be expressed in developing muscle cell lineages, with transcripts appearing in precardiac cells by about embryonic day 7.75 and in skeletal muscle precursor cells within the myotome of the developing somites by embryonic day 8.5. Soon thereafter, the other MEF2 genes are expressed in overlapping patterns (19). After birth, the expression of MEF2A, -B, and -Dbecomes ubiquitous, whereas the expression of MEF2C becomes restricted to skeletal muscle, brain, and spleen
- MEF2C [nuclear factor] up-regulates the activity of MYOD1 [nuclear factor] by binding.
  Evidence (PMID 9418854; Homo sapiens): Myod-e protein heterodimers interact with mef2 proteins to synergistically activate myogenesis.
- MYOG (Myogenin) [nuclear factor] up-regulates Skeletal_muscle_differentiation (phenotype) (indirect).
  Evidence (PMID 28163303; Homo sapiens, skeletal muscle): During early stages of myogenesis, CIITA binds directly to myogenin (MYOG) and inactivates it, preventing MYOG-mediated induction of myogenic genes that are required for muscle differentiation and function
  Evidence (PMID 8288123; Homo sapiens, muscle): The myogenic regulators myod, myogenin, myf5, and mrf4 share -80% amino acid identity within a basic helix-loop--helix (bhlh) motif that mediates dimerization and dna binding. / myogenic bhlh proteins form heterodimers with ubiquitous bhlh proteins, known as e proteins, and activate the transcription of muscle-specific genes by binding to the e-box consensus sequence (canntg) in muscle gene promoters and enancers.
- MYOG [nuclear factor] up-regulates the activity of Skeletal_muscle_differentiation (phenotype) (indirect).
  Evidence (PMID 7532173; skeletal muscle): These results suggest that at least initially, the muscle-forming regions contained cells with myogenic potential, and that this potential is lost in the myogenin mutants as development proceeds.
- MYOG [nuclear factor] up-regulates MYOG [nuclear factor] by transcriptional regulation; target in SWI/SNF complex.
  Evidence (PMID 17194702; Homo sapiens): Upon the expression of myogenin, myogenin, mef2d, and brg1 localize to the myogenin promoter to maintain myogenin expression./ Swi/snf chromatin-remodeling activity is required for myogenin expression in differentiated skeletal muscle

Genes: ABL1, ADAM17, AKT1, AKT2, BNIP2, CDC42, CDH15, CDON, CREBBP, EP300, EZH2, IGF1, IGF1R, KAT2B, KHSRP, MAP2K3, MAP2K4, MAP2K6, MAP3K5, MAP3K7, MAPK14, MEF2A, MEF2C, MEF2D, MYOD1, MYOG, RIPK1, SMARCD3, SPAG9, TAB2, TCF3, TNF, TNFRSF1A

Pathway: P38 Signaling and Myogenesis
SIGNOR pathway: SIGNOR-P38_Myogenesis

Starting from pro-myogenic stimuli such as TNFa or cell-to-cell contact and passing through the signalling cascade down to the key transcription factors involved in muscle differentiation, the pathway illustrates the main players involved in the regulation of myogenesis mediated by p38/MAPK14.